HIST1H1A: innate immunity interactions
Curated in InnateDB. Organism: Homo sapiens.

ZC3H3 interacts with HIST1H1A (physical association). anti bait coimmunoprecipitation, epithelial cell, embryonic kidney cell line, PMID 26186194
ZFAND2B interacts with HIST1H1A (physical association). anti tag coimmunoprecipitation, epithelial cell, embryonic kidney cell line, PMID 26186194